MNXR142831: Acyl CoAepisterol acyltransferase (yeast specific)

Reaction: 2 hexacosanoyl-CoA (MNXM1103880) + 3 tetradecanoyl-CoA (MNXM1104283) + 6 octadecanoyl-CoA (MNXM1104352) + 4 hexadecanoyl-CoA (MNXM1106160) + 54 (9Z)-octadecenoyl-CoA (MNXM1364155) + 131 (9Z)-hexadecenoyl-CoA (MNXM1364251) + 2 episterol (MNXM1370094) = 2 Episterol ester (yeast specific) (MNXM147102) + 200 CoA (MNXM727276)
Not balanced or not checked.
Compounds:
- hexacosanoyl-CoA (MNXM1103880; chebi:64868), C47H82N7O17P3S, charge -4, SMILES CCCCCCCCCCCCCCCCCCCCCCCCCC(=O)SCCNC(=O)CCNC(=O)[C@H](O)C(C)(C)COP(=O)([O-])OP(=O)([O-])OC[C@H]1O[C@@H](N2C=NC3=C2N=CN=C3N)[C@H](O)[C@@H]1OP(=O)([O-])[O-]
- tetradecanoyl-CoA (MNXM1104283; chebi:57385), C35H58N7O17P3S, charge -4, SMILES CCCCCCCCCCCCCC(=O)SCCNC(=O)CCNC(=O)[C@H](O)C(C)(C)COP(=O)([O-])OP(=O)([O-])OC[C@H]1O[C@@H](N2C=NC3=C2N=CN=C3N)[C@H](O)[C@@H]1OP(=O)([O-])[O-]
- octadecanoyl-CoA (MNXM1104352; chebi:57394), C39H66N7O17P3S, charge -4, SMILES CCCCCCCCCCCCCCCCCC(=O)SCCNC(=O)CCNC(=O)[C@H](O)C(C)(C)COP(=O)([O-])OP(=O)([O-])OC[C@H]1O[C@@H](N2C=NC3=C2N=CN=C3N)[C@H](O)[C@@H]1OP(=O)([O-])[O-]
- hexadecanoyl-CoA (MNXM1106160; chebi:57379), C37H62N7O17P3S, charge -4, SMILES CCCCCCCCCCCCCCCC(=O)SCCNC(=O)CCNC(=O)[C@H](O)C(C)(C)COP(=O)([O-])OP(=O)([O-])OC[C@H]1O[C@@H](N2C=NC3=C2N=CN=C3N)[C@H](O)[C@@H]1OP(=O)([O-])[O-]
- (9Z)-octadecenoyl-CoA (MNXM1364155; chebi:57387), C39H64N7O17P3S, charge -4, SMILES CCCCCCCC/C=C\CCCCCCCC(=O)SCCNC(=O)CCNC(=O)[C@H](O)C(C)(C)COP(=O)([O-])OP(=O)([O-])OC[C@H]1O[C@@H](N2C=NC3=C2N=CN=C3N)[C@H](O)[C@@H]1OP(=O)([O-])[O-]
- (9Z)-hexadecenoyl-CoA (MNXM1364251; chebi:61540), C37H60N7O17P3S, charge -4, SMILES CCCCCC/C=C\CCCCCCCC(=O)SCCNC(=O)CCNC(=O)[C@H](O)C(C)(C)COP(=O)([O-])OP(=O)([O-])OC[C@H]1O[C@@H](N2C=NC3=C2N=CN=C3N)[C@H](O)[C@@H]1OP(=O)([O-])[O-]
- episterol (MNXM1370094; chebi:23929), C28H46O, charge 0, SMILES C=C(CC[C@@H](C)[C@H]1CC[C@H]2C3=CC[C@H]4C[C@@H](O)CC[C@]4(C)[C@H]3CC[C@]12C)C(C)C
- Episterol ester (yeast specific) (MNXM147102; biggM:epistest_SC)
- CoA (MNXM727276; chebi:57287), C21H32N7O16P3S, charge -4, SMILES CC(C)(COP(=O)([O-])OP(=O)([O-])OC[C@H]1O[C@@H](N2C=NC3=C2N=CN=C3N)[C@H](O)[C@@H]1OP(=O)([O-])[O-])[C@@H](O)C(=O)NCCC(=O)NCCS

The same reaction in each source database:
- BiGG EPISTAT_SC (Acyl CoAepisterol acyltransferase (yeast specific)): Coenzyme A + 0.01 Episterol ester  yeast specific C1695H2995O101 = 0.655 Hexadecenoyl-CoA (n-C16:1CoA) + 0.27 Octadecenoyl-CoA (n-C18:1CoA) + 0.02 Palmitoyl-CoA (n-C16:0CoA) + 0.03 Stearoyl-CoA (n-C18:0CoA) + 0.015 Tetradecanoyl-CoA (n-C14:0CoA) + 0.01 Episterol C28H46O + 0.01 Hexacosanoyl CoA  n C260CoA  C47H82N7O17P3S
